A compound

[Properties]
- Formula: C13H18N2O4S
- Exact mass: 298.0987
- Mol weight: 298.36

[Reactions]
- 8-Dehydroxythienamycin + Acetyl-CoA <=> this compound + CoA (R13548, EC 2.3.1.-)

[Pathways]
- Carbapenem biosynthesis (map00332)
- Biosynthesis of secondary metabolites (map01110)

Name of this compound: PS-5
KEGG compound C17370
Also called: Antibiotic PS 5

[Cross-references]
- PubChem: 96023723
- ChEBI: 81037
- J-GLOBAL: J22.965B
